B9 complex
Mus musculus, CORUM

Synonyms: Ciliary transition zone complex
Functions: ciliary transition zone
Purification: tandem affinity purification
Reference: PMID 22179047

Subunits (9):
- B9d2 (B9 protein domain 2): B9 domain-containing protein 2
- Kctd10 (potassium channel tetramerisation domain containing 10): BTB/POZ domain-containing adapter for CUL3-mediated RhoA degradation protein 3
- Tmem231 (transmembrane protein 231): Transmembrane protein 231
- Tctn2 (tectonic family member 2): Tectonic-2
- Ahi1 (Abelson helper integration site 1): Jouberin
- Tctn1 (tectonic family member 1): Tectonic-1
- Mks1 (MKS transition zone complex subunit 1): Meckel syndrome type 1 protein homolog
- Tmem17 (transmembrane protein 17): Transmembrane protein 17
- Cc2d2a (coiled-coil and C2 domain containing 2A): Coiled-coil and C2 domain-containing protein 2A
